Oxidative phosphorylation in Choristoneura occidentalis (Western spruce budworm)

Class: Energy metabolism

Member: Cytochrome c oxidase subunit 1, gene COI, UniProt P67793, EC 7.1.1.9
  4 Fe(II)-[cytochrome c] + O2 + 8 H(+)(in) => 4 Fe(III)-[cytochrome c] + 2 H2O + 4 H(+)(out) [RHEA:11436]
  Cofactors: heme, Cu cation
  Location: Mitochondrion inner membrane; Multi-pass membrane protein
  Evidence for the pathway: by similarity
